4-Methyl-2,4-bis-(p-hydroxyphenyl)pent-1-ene (cpd09477) in ModelSEED biochemistry

formula C18H20O2, charge 0, mass 268.0; SMILES CC(=CC(C)(C)c1ccc(O)cc1)c1ccc(O)cc1; InChIKey GGWYYLOIWHKAJM-UHFFFAOYSA-N

KEGG C13625

Formed in:
- 2 Bisphenol A => 4-Methyl-2,4-bis-(p-hydroxyphenyl)pent-1-ene (rxn39777)
Consumed in:
- 4-Methyl-2,4-bis-(p-hydroxyphenyl)pent-1-ene => Bisphenol A (rxn04689)